Pathway figure: Phenylephrine synthesis
Paper: Pathway design using de novo steps through uncharted biochemical spaces. Akhil Kumar, et al. Nat Commun. 2018;9:184. PMC5766603, F5
Candidate Homo sapiens genes, from OCR of the figure and alias matching: ADM, SLA, PRPH, HP, IH, NRTN

Caption: Phenylephrine synthesis. a–c Three routes are depicted for the synthesis of the phenylephrine from benzoate derivatives. Each route is color coded to differentiate the route by choice of precursor and overall conversion. In addition, the precursor and target molecules are colored to depict moiety translocation. Known reactions are indicated by solid lines while reactions suggested using reaction rules are denoted with dashed lines. Every hypothetical reaction step is indexed with a reaction rule id (see Table for description). The structure for pyruvate (pyr), acetaldehyde (acald), acetate, carbon dioxide (CO2), oxygen (O2), hydrogen peroxide (H2O2), formate (fma), S-adenosyl-l-methionine (adm), S-adenosyl homocysteine (adh), ascorbic acid (asc), dehydroascorbic acid (dhasc), tetrahydrobiopterin (tdh), and 4a-hydroxytetrahydrobiopterin (dhb) are not shown for clarity purpose
